Links between the fibrinolytic system, the contact system, and the coagulation system in AE pathogenesis
The Role of the Plasminogen Activation System in Angioedema: Novel Insights on the Pathogenesis. Filomena Napolitano, et al. J Clin Med. 2021 Feb;10(3):518. PMC7867209, F2

Links between the fibrinolytic system, the contact system, and the coagulation system in AE pathogenesis. The figure shows the complex multiple relationships that modulate the interplay of the molecules belonging to the fibrinolytic system. The red, dashed arrows indicate the contacts between the molecular pathways, while the red arrows indicate the increase or decrease of molecules in the plasma from patients affected by angioedema disease (AE). The interaction between the fibrinolytic system and the contact system leads to an auto-amplification loop that sustains the generation of bradykinin, the main mediator of AE attacks. Plasmin is also able to activate the classical pathway of complement and to cleave C3 and C5, generating C3a and C5a, respectively. The anaphylatoxins C3a and C5a induce mast cells’ degranulation and inflammatory mediators’ release. The most important preformed mediator is histamine, which mediates allergic forms of AE.
